argX-hisR-leuT-proM
Escherichia coli K-12 MG1655, RegulonDB 14.5

Location: 3982375-3982811, forward strand
Promoter sequences: the transcription start is the capital letter

Genes in order:
1. argX (b3796): tRNA-Arg(CCG)
2. hisR (b3797): tRNA-His(GUG)
3. leuT (b3798): tRNA-Leu(CAG)
4. proM (b3799): tRNA-Pro(UGG)

Transcription units:
- argX, hisR, leuT, proM, from promoter argXp (sigma70), start -11 from argX, sequence gcaatttatttaaaaagggactagacagaggggtgggaagtccgtattatccacccccgcAacggcgctaagcgcccgtag; activated by DksA, Fis; repressed by ppGpp, DksA-ppGpp; ends at a mapped terminator. Strong evidence, PMID 12000793.
